# Framycetin
KEGG drug group DG01446

[Class]
Antibacterial
DG01447  Aminoglycoside antibiotic

[Members]
D05140  Framycetin (INN)
D07994  Framycetin sulfate

[Comment]
ATC code: D09AA01 R01AX08 S01AA07
